# ACSS2 (acyl-CoA synthetase short chain family member 2)

Organism: Homo sapiens
Source: OmniPath curated transcription factor targets

Targets, with the resources that list them (7):
- LAMP1 (lysosome associated membrane protein 1): SIGNOR; PMID 28552616
- BECN1 (beclin 1): SIGNOR; PMID 28552616
- GUSB (glucuronidase beta): SIGNOR; PMID 28552616
- CTSA (cathepsin A): SIGNOR; PMID 28552616
- GBA1 (glucosylceramidase beta 1): SIGNOR; PMID 28552616
- PPM1D (protein phosphatase, Mg2+/Mn2+ dependent 1D): SIGNOR; PMID 28552616
- MAP1LC3B (microtubule associated protein 1 light chain 3 beta): SIGNOR; PMID 28552616
